Chlorodiphenyl (54% Chlorine)
Acanthopagrus schlegelii, Comparative Toxicogenomics Database, MeSH D020111

Chlorodiphenyl (54% Chlorine) results in increased expression of mRNA:
- HSC70 (PMID 16780970)
